Atu5239 - Rhizobiales
Rhizobiales, RegPrecise 3

Regulator family: LacI
Regulator type: Transcription factor
Genomes: Agrobacterium tumefaciens str. C58 (Cereon) (8 genes); Bradyrhizobium japonicum USDA 110 (8 genes)
Most common sites: TAATGACAACGTTACCATCA, CAATGACAACGATACCATCG, CGATGGTATCGTTGTCATTG, TGATGGTAACGTTGTCATTA, TAATGACAACGTTGTCATTC

Regulated gene orthologs, most conserved first:
- dsd (D-serine deaminase): 2 of 2 genomes (Atu5233, bll3981)
- COG3608 (Predicted deacylase): 2 of 2 genomes (Atu5238, bll3975)
- Atu5239 (Transcriptional regulator, LacI family): 2 of 2 genomes (Atu5239, bll3974)
- COG0251 (Putative translation initiation inhibitor, yjgF family): 2 of 2 genomes (Atu5232, bll3976)
